Source: MetaCyc pathway diagram

Processes:
1. H+ + GGPP + homogentisate => 2-methyl-6-geranylgeranyl-1,4-benzoquinol + CO2 + diphosphate
   catalysed by: homogentisate geranylgeranyl transferase
2. δ-tocotrienol => 2-methyl-6-geranylgeranyl-1,4-benzoquinol
   catalysed by: tocopherol cyclase [chloroplast]
3. SAM + 2-methyl-6-geranylgeranyl-1,4-benzoquinol => H+ + SAH + 2,3-dimethyl-6-geranylgeranyl-1,4-benzoquinol
   catalysed by: 2-methyl-6-phytyl-1,4-hydroquinone methyltransferase [chloroplast]
4. SAM + δ-tocotrienol => H+ + SAH + β-tocotrienol
   catalysed by: δ-tocotrienol methyltransferase [multifunctional] [chloroplast]
5. SAM + γ-tocotrienol => α-tocotrienol + SAH + H+
   catalysed by: δ-tocotrienol methyltransferase [multifunctional] [chloroplast]
6. γ-tocotrienol => 2,3-dimethyl-6-geranylgeranyl-1,4-benzoquinol
   catalysed by: tocopherol cyclase [chloroplast]

The pathway described above is: vitamin E biosynthesis (tocotrienols)

Identifier: PWY-7436
